Reaction: 1,2-Diacyl-sn-glycerol (1,2-di-(9Z)-octadecenoyl, 18:1(9Z)/18:1(9Z)) (MNXM145565) + 1-(11Z)-octadecenoyl,2-(9Z)-octadecenoyl-sn-glycerol 3-phosphate (MNXM145677) = Triacylglycerol (18:1(9Z)/18:1(9Z)/18:1(9Z)) (MNXM145932) + 1-(11E-octadecenoyl)-sn-glycero-3-phosphate (MNXM732145)
Not balanced or not checked.
Compounds:
- 1,2-Diacyl-sn-glycerol (1,2-di-(9Z)-octadecenoyl, 18:1(9Z)/18:1(9Z)) (MNXM145565; biggM:12dgr1819Z1819Z)
- 1-(11Z)-octadecenoyl,2-(9Z)-octadecenoyl-sn-glycerol 3-phosphate (MNXM145677; biggM:pa18111Z1819Z)
- Triacylglycerol (18:1(9Z)/18:1(9Z)/18:1(9Z)) (MNXM145932; biggM:tag1819Z1819Z1819Z)
- 1-(11E-octadecenoyl)-sn-glycero-3-phosphate (MNXM732145; slm:000020617), C21H39O7P, charge -2, SMILES CCCCCC/C=C/CCCCCCCCCC(=O)OC[C@@H](O)COP(=O)([O-])[O-]

The same reaction in each source database:
- BiGG: 1-octadec-11-enoyl-sn-glycerol 3-phosphate + Triacylglycerol (18:1(9Z)/18:1(9Z)/18:1(9Z)) = 1,2-Diacyl-sn-glycerol (1,2-di-(9Z)-octadecenoyl, 18:1(9Z)/18:1(9Z)) + 1-(11Z)-octadecenoyl,2-(9Z)-octadecenoyl-sn-glycerol 3-phosphate

Names: Phospholipid: diacylglycerol acyltransferase (18:1(9Z))

Source identifiers: BiGG PLDAGAT1819Z1819Z1819Z3
MetaNetX MNXR102962
